Melanogenesis - Homo sapiens (human)
KEGG pathway hsa04916
Organism: Homo sapiens (human) (Eukaryotes > Animals > Mammals > Primates)
Class: Organismal Systems > Endocrine system

Cutaneous melanin pigment plays a critical role in camouflage, mimicry, social communication, and protection against harmful effects of solar radiation. Melanogenesis is under complex regulatory control by multiple agents. The most important positive regulator of melanogenesis is the MC1 receptor with its ligands melanocortic peptides. MC1R activates the cyclic AMP (cAMP) response-element binding protein (CREB). Increased expression of MITF and its activation by phosphorylation (P) stimulate the transcription of tyrosinase (TYR), tyrosinase-related protein 1 (TYRP1), and dopachrome tautomerase (DCT), which produce melanin. Melanin synthesis takes place within specialized intracellular organelles named melanosomes. Melanin-containing melanosomes then move from the perinuclear region to the dendrite tips and are transferred to keratinocytes by a still not well-characterized mechanism.

## Interactions and regulation
* Key: -> activation, -| inhibition, => induced expression, =| repressed expression, --- binding, -+- dissociation, ..> indirect effect, -/- lost interaction, ... state change.
* POMC -> MC1R
* MC1R -> GNAS
* GNAS -> ADCY1 group (ADCY1, ADCY2, ADCY3, ADCY5, ADCY6, ADCY7, ADCY8, ADCY9, ADCY4)
* WNT16 group (WNT16, WNT4, WNT1, WNT2, WNT3, WNT5A, WNT6, WNT7A, WNT7B, WNT8A, WNT8B, WNT10B, WNT11, WNT2B, WNT9A, WNT9B, WNT10A, WNT5B, WNT3A) -> FZD10 group (FZD10, FZD2, FZD5, FZD3, FZD1, FZD4, FZD6, FZD7, FZD8, FZD9) (phosphorylation)
* FZD10 group -> GNAO1/GNAQ (phosphorylation)
* GNAO1/GNAQ -> DVL1/DVL2/DVL3 (phosphorylation)
* DVL1/DVL2/DVL3 -| GSK3B
* GSK3B -| CTNNB1 (phosphorylation)
* CTNNB1 -> LEF1 group (LEF1, TCF7, TCF7L2, TCF7L1)
* LEF1 group => MITF
* ASIP -| MC1R
* PRKACA/PRKACB/PRKACG -> the complex of CREBBP/EP300 + CREB3 group (CREB3, CREB1, CREB3L4, CREB3L2, CREB3L3, CREB3L1) (phosphorylation)
* the complex of CREBBP/EP300 + CREB3 group => MITF
* KITLG -> KIT
* KIT -> HRAS/KRAS/NRAS
* HRAS/KRAS/NRAS -> RAF1
* RAF1 -> MAP2K1/MAP2K2 (phosphorylation)
* MAP2K1/MAP2K2 -> MAPK1/MAPK3 (phosphorylation)
* MAPK1/MAPK3 -> MITF (phosphorylation)
* MITF => TYR; TYRP1; DCT
* EDN1 -> EDNRB
* EDNRB -> GNAI1 group (GNAI1, GNAI2, GNAI3, GNAO1)
* GNAI1 group -> PLCB1 group (PLCB1, PLCB2, PLCB3, PLCB4)
* PLCB1 group is linked to CALML6 group (CALML6, CALML5, CALM1, CALM2, CALM3, CALML3, CALML4) via Calcium cation
* PLCB1 group is linked to PRKCA/PRKCB/PRKCG via Diacylglycerol
* CALML6 group -> CAMK2A group (CAMK2A, CAMK2B, CAMK2D, CAMK2G)
* PRKCA/PRKCB/PRKCG ..> PRKACA/PRKACB/PRKACG
* PRKCB -> TYR (phosphorylation)
* L-Tyrosine ..> Melanin

## Genes
* CREB3 (10488): cAMP responsive element binding protein 3 [K09048]
* ADCY1 (107): adenylate cyclase 1 [K08041; EC 4.6.1.1]
* ADCY2 (108): adenylate cyclase 2 [K08042; EC 4.6.1.1]
* ADCY3 (109): adenylate cyclase 3 [K08043; EC 4.6.1.1]
* ADCY5 (111): adenylate cyclase 5 [K08045; EC 4.6.1.1]
* ADCY6 (112): adenylate cyclase 6 [K08046; EC 4.6.1.1]
* FZD10 (11211): frizzled class receptor 10 [K02842]
* ADCY7 (113): adenylate cyclase 7 [K08047; EC 4.6.1.1]
* ADCY8 (114): adenylate cyclase 8 [K08048; EC 4.6.1.1]
* ADCY9 (115): adenylate cyclase 9 [K08049; EC 4.6.1.1]
* CREB1 (1385): cAMP responsive element binding protein 1 [K05870]
* CREBBP (1387): CREB binding lysine acetyltransferase [K04498; EC 2.3.1.48]
* CREB3L4 (148327): cAMP responsive element binding protein 3 like 4 [K09048]
* CTNNB1 (1499): catenin beta 1 [K02105]
* CALML6 (163688): calmodulin like 6 [K02183]
* DCT (1638): dopachrome tautomerase [K01827; EC 5.3.3.12]
* DVL1 (1855): dishevelled segment polarity protein 1 [K02353]
* DVL2 (1856): dishevelled segment polarity protein 2 [K02353]
* DVL3 (1857): dishevelled segment polarity protein 3 [K02353]
* EDN1 (1906): endothelin 1 [K16366]
* EDNRB (1910): endothelin receptor type B [K04198]
* ADCY4 (196883): adenylate cyclase 4 [K08044; EC 4.6.1.1]
* EP300 (2033): EP300 lysine acetyltransferase [K04498; EC 2.3.1.48]
* PLCB1 (23236): phospholipase C beta 1 [K05858; EC 3.1.4.11]
* FZD2 (2535): frizzled class receptor 2 [K02235]
* GNAI1 (2770): G protein subunit alpha i1 [K04630]
* GNAI2 (2771): G protein subunit alpha i2 [K04630]
* GNAI3 (2773): G protein subunit alpha i3 [K04630]
* GNAO1 (2775): G protein subunit alpha o1 [K04534]
* GNAQ (2776): G protein subunit alpha q [K04634]
* GNAS (2778): GNAS complex locus [K04632]
* GSK3B (2932): glycogen synthase kinase 3 beta [K03083; EC 2.7.11.26]
* HRAS (3265): HRas proto-oncogene, GTPase [K02833]
* KIT (3815): KIT proto-oncogene, receptor tyrosine kinase [K05091; EC 2.7.10.1]
* KRAS (3845): KRAS proto-oncogene, GTPase [K07827]
* MC1R (4157): melanocortin 1 receptor [K04199]
* KITLG (4254): KIT ligand [K05461]
* MITF (4286): melanocyte inducing transcription factor [K09455]
* ASIP (434): agouti signaling protein [K08725]
* NRAS (4893): NRAS proto-oncogene, GTPase [K07828]
* LEF1 (51176): lymphoid enhancer binding factor 1 [K04492]
* WNT16 (51384): Wnt family member 16 [K01558]
* CALML5 (51806): calmodulin like 5 [K02183]
* PLCB2 (5330): phospholipase C beta 2 [K05858; EC 3.1.4.11]
* PLCB3 (5331): phospholipase C beta 3 [K05858; EC 3.1.4.11]
* PLCB4 (5332): phospholipase C beta 4 [K05858; EC 3.1.4.11]
* WNT4 (54361): Wnt family member 4 [K00408]
* POMC (5443): proopiomelanocortin [K05228]
* PRKACA (5566): protein kinase cAMP-activated catalytic subunit alpha [K04345; EC 2.7.11.11]
* PRKACB (5567): protein kinase cAMP-activated catalytic subunit beta [K04345; EC 2.7.11.11]
* PRKACG (5568): protein kinase cAMP-activated catalytic subunit gamma [K04345; EC 2.7.11.11]
* PRKCA (5578): protein kinase C alpha [K02677; EC 2.7.11.13]
* PRKCB (5579): protein kinase C beta [K02677, K19662; EC 2.7.11.13, 2.7.11.13]
* PRKCG (5582): protein kinase C gamma [K02677, K19663; EC 2.7.11.13, 2.7.11.13]
* MAPK1 (5594): mitogen-activated protein kinase 1 [K04371; EC 2.7.11.24]
* MAPK3 (5595): mitogen-activated protein kinase 3 [K04371; EC 2.7.11.24]
* MAP2K1 (5604): mitogen-activated protein kinase kinase 1 [K04368; EC 2.7.12.2]
* MAP2K2 (5605): mitogen-activated protein kinase kinase 2 [K04369; EC 2.7.12.2]
* RAF1 (5894): Raf-1 proto-oncogene, serine/threonine kinase [K04366; EC 2.7.11.1]
* CREB3L2 (64764): cAMP responsive element binding protein 3 like 2 [K09048]
* TCF7 (6932): transcription factor 7 [K02620]
* TCF7L2 (6934): transcription factor 7 like 2 [K04491]
* TYR (7299): tyrosinase [K00505; EC 1.14.18.1]
* TYRP1 (7306): tyrosinase related protein 1 [K00506; EC 1.14.18.-]
* WNT1 (7471): Wnt family member 1 [K03209]
* WNT2 (7472): Wnt family member 2 [K00182]
* WNT3 (7473): Wnt family member 3 [K00312]
* WNT5A (7474): Wnt family member 5A [K00444]
* WNT6 (7475): Wnt family member 6 [K00445]
* WNT7A (7476): Wnt family member 7A [K00572]
* WNT7B (7477): Wnt family member 7B [K00572]
* WNT8A (7478): Wnt family member 8A [K00714]
* WNT8B (7479): Wnt family member 8B [K00714]
* WNT10B (7480): Wnt family member 10B [K01357]
* WNT11 (7481): Wnt family member 11 [K01384]
* WNT2B (7482): Wnt family member 2B [K00182]
* WNT9A (7483): Wnt family member 9A [K01064]
* WNT9B (7484): Wnt family member 9B [K01064]
* FZD5 (7855): frizzled class receptor 5 [K02375]
* FZD3 (7976): frizzled class receptor 3 [K02329]
* CALM1 (801): calmodulin 1 [K02183]
* WNT10A (80326): Wnt family member 10A [K01357]
* CALM2 (805): calmodulin 2 [K02183]
* CALM3 (808): calmodulin 3 [K02183]
* CALML3 (810): calmodulin like 3 [K02183]
* WNT5B (81029): Wnt family member 5B [K00444]
* CAMK2A (815): calcium/calmodulin dependent protein kinase II alpha [K04515; EC 2.7.11.17]
* CAMK2B (816): calcium/calmodulin dependent protein kinase II beta [K04515; EC 2.7.11.17]
* CAMK2D (817): calcium/calmodulin dependent protein kinase II delta [K04515; EC 2.7.11.17]
* CAMK2G (818): calcium/calmodulin dependent protein kinase II gamma [K04515; EC 2.7.11.17]
* FZD1 (8321): frizzled class receptor 1 [K02432]
* FZD4 (8322): frizzled class receptor 4 [K02354]
* FZD6 (8323): frizzled class receptor 6 [K02376]
* FZD7 (8324): frizzled class receptor 7 [K02432]
* FZD8 (8325): frizzled class receptor 8 [K02375]
* FZD9 (8326): frizzled class receptor 9 [K02842]
* TCF7L1 (83439): transcription factor 7 like 1 [K04490]
* CREB3L3 (84699): cAMP responsive element binding protein 3 like 3 [K09048]
* WNT3A (89780): Wnt family member 3A [K00312]
* CREB3L1 (90993): cAMP responsive element binding protein 3 like 1 [K09048]
* CALML4 (91860): calmodulin like 4 [K02183]

## Compounds on the reference map, across all species
Calcium cation; L-Tyrosine; Diacylglycerol; 3',5'-Cyclic AMP; D-myo-Inositol 1,4,5-trisphosphate; Melanin

## Drugs
* Hydroquinone (USP); Bremelanotide (USAN/INN); Afamelanotide (USAN/INN); Afamelanotide acetate (USAN); Bremelanotide acetate (USAN); Dersimelagon (USAN/INN); Dersimelagon phosphate (USAN)

## Related pathways
* Tyrosine metabolism; MAPK signaling pathway; Wnt signaling pathway; Melanoma

## References
* Slominski A et al. Melanin pigmentation in mammalian skin and its hormonal regulation. Physiol Rev 84:1155-228 (2004) doi:10.1152/physrev.00044.2003
* Busca R and Ballotti R. Cyclic AMP a key messenger in the regulation of skin pigmentation. Pigment Cell Res 13:60-9 (2000) doi:10.1034/j.1600-0749.2000.130203.x
* Imokawa G. Autocrine and paracrine regulation of melanocytes in human skin and in pigmentary disorders. Pigment Cell Res 17:96-110 (2004) doi:10.1111/j.1600-0749.2003.00126.x
* Wikberg JE et al. New aspects on the melanocortins and their receptors. Pharmacol Res 42:393-420 (2000) doi:10.1006/phrs.2000.0725
* Chin L. The genetics of malignant melanoma: lessons from mouse and man. Nat Rev Cancer 3:559-70 (2003) doi:10.1038/nrc1145
* Miller AJ and Mihm MC Jr. Melanoma. N Engl J Med 355:51-65 (2006) doi:10.1056/NEJMra052166
* Saito H et al. Microphthalmia-associated transcription factor in the Wnt signaling pathway. Pigment Cell Res 16:261-5 (2003) doi:10.1034/j.1600-0749.2003.00039.x
* Imokawa G et al. The role of endothelin-1 in epidermal hyperpigmentation and signaling mechanisms of mitogenesis and melanogenesis. Pigment Cell Res 10:218-28 (1997) PMID:9263329
* Park HY and Gilchrest BA. Signaling pathways mediating melanogenesis. Cell Mol Biol (Noisy-le-grand) 45:919-30 (1999)
* Park HY et al. Protein kinase C-beta activates tyrosinase by phosphorylating serine residues in its cytoplasmic domain. J Biol Chem 274:16470-8 (1999) doi:10.1074/jbc.274.23.16470
* Sturm RA et al. Human pigmentation genes: identification, structure and consequences of polymorphic variation. Gene 277:49-62 (2001) doi:10.1016/S0378-1119(01)00694-1
* Hearing VJ. The melanosome: the perfect model for cellular responses to the environment. Pigment Cell Res 13 Suppl 8:23-34 (2000) doi:10.1034/j.1600-0749.13.s8.7.x
* Molina DM et al. Characterization of an ERK-binding domain in microphthalmia-associated transcription factor and differential inhibition of ERK2-mediated substrate phosphorylation. J Biol Chem 280:42051-60 (2005) doi:10.1074/jbc.M510590200
